Reaction: (2E)-geranial (MNXM1368412) + H(+) (MNXM1) + NADPH (MNXM738702) = (1R,2R,4S)-isodihydrocarveol (MNXM4903) + NADP(+) (MNXM5)
Mass and charge balanced.
Compounds:
- (2E)-geranial (MNXM1368412; chebi:16980), C10H16O, charge 0, SMILES CC(C)=CCC/C(C)=C/C=O
- H(+) (MNXM1; mnx:PROTON), H, charge 1, SMILES [H+]
- NADPH (MNXM738702; chebi:57783), C21H26N7O17P3, charge -4, SMILES NC(=O)C1=CN([C@@H]2O[C@H](COP(=O)([O-])OP(=O)([O-])OC[C@H]3O[C@@H](N4C=NC5=C4N=CN=C5N)[C@H](OP(=O)([O-])[O-])[C@@H]3O)[C@@H](O)[C@H]2O)C=CC1
- (1R,2R,4S)-isodihydrocarveol (MNXM4903; chebi:150), C10H18O, charge 0, SMILES C=C(C)[C@H]1CC[C@@H](C)[C@H](O)C1
- NADP(+) (MNXM5; chebi:58349), C21H25N7O17P3, charge -3, SMILES NC(=O)C1=CC=C[N+]([C@@H]2O[C@H](COP(=O)([O-])OP(=O)([O-])OC[C@H]3O[C@@H](N4C=NC5=C4N=CN=C5N)[C@H](OP(=O)([O-])[O-])[C@@H]3O)[C@@H](O)[C@H]2O)=C1

The same reaction in each source database:
- ModelSEED: NADP + (1R,2R,4S)-Iso-dihydrocarveol = NADPH + H+ + Geranial

Names: alcohol dehydrogenase [NAD(P)+]; ALCOHOL-DEHYDROGENASE-NADP+-RXN.c.metaexp.CPD-10032_GERANIAL_NADP_NADPH; alcohol dehydrogenase [NAD(P)]; alcohol:NAD(P)+ oxidoreductase; aldehyde reductase (NADPH/NADH); retinal reductase; alcohol dehydrogenase [NAD(P)(+)]
EC numbers: 1.1.1.71 (alcohol dehydrogenase [NAD(P)(+)])
Source identifiers: ModelSEED rxn35810
MetaNetX MNXR181146
